Class: protein

Ligands:
1. NVS-1 (inhibitor, inhibition, selective; pIC50 7.1-7.3; human)
2. compound 50 [PMID: 24313754] (inhibitor, inhibition; pIC50 6.8; human; PMID 24313754)

Target: CECR2 histone acetyl-lysine reader
Family: Non-enzymatic BRD containing proteins
Genes: human CECR2; mouse Cecr2; rat Cecr2